DKC1 (Homo sapiens): relations recorded in Comparative Toxicogenomics Database
Pathway Commons computed the links between genes from records about chemicals. Many just mean that two genes share a chemical or a treatment in the cited papers.

DKC1 has its expression controlled by FGF2 [PMID 37664457]; PIK3CA [PMID 20453058].
DKC1 is affected by 1-chloro-2,4-dinitrobenzene [PMID 17374397]; 17beta-estradiol [PMID 23019147, 31614463]; 2,3,7,8-tetrachlorodibenzodioxine [PMID 19770486, 20106945, 20959002, 21632981, 22903824, 32109520]; 2,4,6-tribromophenol [PMID 31675489]; 2,4-dibromophenyl 2,4,6-tribromophenyl ether [PMID 31675489]; 3,3',5,5'-tetrabromobisphenol A [PMID 31675489]; 4-(ethoxymethylene)-2-phenyloxazol-5-one [PMID 17374397]; Arsenic [PMID 25460668]; Bisphenol B [PMID 34186270]; CGP 52608 [PMID 28238834]; Enterolactone [PMID 19167446]; FR900359 [PMID 37730182]; Resveratrol [PMID 19167446, 23557933]; afimoxifene [PMID 21233418]; aflatoxin B1 [PMID 15890375, 22100608, 27153756]; alpha phellandrene [PMID 25075043]; benzo[a]pyrene [PMID 20498004, 27901495]; benzo[a]pyrene diol epoxide I [PMID 20382639]; bicalutamide [PMID 15638997]; bis(2-chloroethyl) sulfide [PMID 19845377, 25102026]; bisphenol A [PMID 25181051, 30903817, 31675489]; caffeine [PMID 35688186]; chloropicrin [PMID 26352163]; cobalt dichloride [PMID 19320972, 19376846]; coumestrol [PMID 19167446].
DKC1 is affected by cyclosporin A [PMID 20106945, 22147139, 25562108]; decabromodiphenyl ether [PMID 31675489]; disodium selenite [PMID 18175754]; estrogen [PMID 21233418]; ethyl methanesulfonate [PMID 23649840]; eugenol [PMID 17374397]; hexadecanoic acid [PMID 28073184]; hydrogen peroxide [PMID 20044591]; ivermectin [PMID 32959892]; lead(0) [PMID 28903495]; menadione [PMID 20044591]; methyl methanesulfonate [PMID 23649840]; methylmercury chloride [PMID 28001369]; methylparaben [PMID 31745603]; nickel sulfate [PMID 16780908, 17374397]; perfluorononanoic acid [PMID 32588087]; ribonucleotide; silicon dioxide [PMID 25895662]; temozolomide [PMID 31758290]; urethane [PMID 28818685]; valproic acid [PMID 19101580, 25979313, 29154799].
DKC1 is in a complex with RORA.